Data on one enzyme class from the literature (BRENDA)
Reaction: thymine + H2O + acceptor = 5-Methylbarbiturate + reduced acceptor

Patel, B.N.; West, T.P. Oxidative catabolism of uracil by Enterobacter aerogenes (1987), FEMS Microbiol. Lett., 40, 33-36.
Organisms: Klebsiella aerogenes
Natural substrates and products: uracil + acceptor -> barbiturate + reduced acceptor (reaction in two-step oxidative catabolism of uracil in prokaryotes)
Substrates and products: uracil + acceptor -> barbiturate + reduced acceptor (barbiturate, isobarbiturate, 5-methylbarbiturate, 6-methyluracil, dihydrothymine, dihydrouracil, 2-thiouracil, 2-thiothymine, 2-thio-5-methyluracil and cytosine are no substrates)
Cofactors: 2,6-dichlorophenolindophenol (required as electron acceptor, promotes barbiturate formation better than methylene blue)
Activators (+): methylene blue (required as electron acceptor)
Specific activity: 0.0115 µmol/min/mg
Localisation: cytoplasm
Temperature optimum: 30 °C (assay at)

Hayaishi, O.; Kornberg, A. Metabolism of cytosine, thymine, uracil, and barbituric acid by bacterial enzymes (1952), J. Biol. Chem., 197, 717-732.
Organisms: Corynebacterium sp., Corynebacterium sp. 161, Mycobacterium sp.
Substrates and products: thymine + acceptor -> 5-methylbarbiturate + reduced acceptor [Corynebacterium sp., Mycobacterium sp., Corynebacterium sp. 161]; uracil + acceptor -> barbiturate + reduced acceptor (barbiturate, isobarbiturate, 5-methylbarbiturate, 6-methyluracil, dihydrothymine, dihydrouracil, 2-thiouracil, 2-thiothymine, 2-thio-5-methyluracil and cytosine are no substrates) [Corynebacterium sp., Mycobacterium sp., Corynebacterium sp. 161]
Cofactors: no oxidation in the presence of O2 without methylene blue as electron acceptor [Corynebacterium sp., Mycobacterium sp.]
Activators (+): methylene blue (required as electron acceptor) [Corynebacterium sp., Mycobacterium sp.]
KM: 0.035 mM for thymine [Mycobacterium sp.]; 0.131 mM for Uracil [Mycobacterium sp.]
Localisation: cytoplasm [Corynebacterium sp., Mycobacterium sp.]
pH optimum: 8.5 [Mycobacterium sp.]
pH range: 8-10 (about half-maximal activity at pH 8.0 and 10 with thymine as substrate) [Mycobacterium sp.]; 8-9.7 (about half-maximal activity at pH 8.0 and 9.7 with uracil as substrate) [Mycobacterium sp.]
Temperature optimum: 22-25 °C (assay at) [Corynebacterium sp., Mycobacterium sp.]
pH stability: 7 (90% loss of activity) [Mycobacterium sp.]; 9 (most stable at -10°C, no appreciable loss of activity for several months) [Mycobacterium sp.]
Storage: -10°C, most stable at pH 9.0, no appreciable loss of activity for several months [Mycobacterium sp.]

Wang, T.P.; Lampen, J.O. Uracil oxidase and the isolation of barbituric acid from uracil oxidation (1952), J. Biol. Chem., 194, 785-791.
Organisms: Aerobic soil bacterium, Aerobic soil bacterium U-1
Substrates and products: 5-aminouracil + acceptor -> ? [Aerobic soil bacterium, Aerobic soil bacterium U-1]; thymine + acceptor -> 5-methylbarbiturate + reduced acceptor [Aerobic soil bacterium, Aerobic soil bacterium U-1]; uracil + acceptor -> barbiturate + reduced acceptor (barbiturate, isobarbiturate, 5-methylbarbiturate, 6-methyluracil, dihydrothymine, dihydrouracil, 2-thiouracil, 2-thiothymine, 2-thio-5-methyluracil and cytosine are no substrates) [Aerobic soil bacterium, Aerobic soil bacterium U-1]; uracil + acceptor -> barbiturate + reduced acceptor (acceptor: 2,6-dichlorophenolindophenol or methylene blue act as artificial electron acceptors, O2 only in the presence of methylene blue) [Aerobic soil bacterium, Aerobic soil bacterium U-1]
Cofactors: no oxidation in the presence of O2 without methylene blue as electron acceptor [Aerobic soil bacterium]
Activators (+): methylene blue (required as electron acceptor) [Aerobic soil bacterium]
Localisation: cytoplasm [Aerobic soil bacterium]
Temperature optimum: 30 °C (assay at) [Aerobic soil bacterium]
Storage: -20°C, 80% loss of activity in crude extracts within two months [Aerobic soil bacterium]

Soong, C.L.; Ogawa, J.; Shimizu, S. Novel amidohydrolytic reactions in oxidative pyrimidine metabolism: analysis of the barbiturase reaction and discovery of a novel enzyme, ureidomalonase (2001), Biochem. Biophys. Res. Commun., 286, 222-226.
Organisms: Rhodococcus erythropolis, Rhodococcus erythropolis JCM 3132
Natural substrates and products: thymine + H2O + acceptor -> 5-methylbarbiturate + reduced acceptor (involved in oxidative pyrimidine metabolism) [Rhodococcus erythropolis, Rhodococcus erythropolis JCM 3132]; uracil + H2O + acceptor -> barbiturate + reduced acceptor (involved in oxidative pyrimidine metabolism) [Rhodococcus erythropolis, Rhodococcus erythropolis JCM 3132]
Substrates and products: thymine + H2O + acceptor -> 5-methylbarbiturate + reduced acceptor [Rhodococcus erythropolis, Rhodococcus erythropolis JCM 3132]; uracil + H2O + acceptor -> barbiturate + reduced acceptor [Rhodococcus erythropolis, Rhodococcus erythropolis JCM 3132]
Stability: enzyme in cell-free extract is unstable, activity totally diappears within 3 days [Rhodococcus erythropolis]

Enzyme: EC 1.17.99.4: uracil/thymine dehydrogenase.
Class: Oxidoreductases > Acting on CH or CH2 groups > With unknown physiological acceptors
Synonyms: dehydrogenase, uracil, EC 1.1.99.19, EC 1.2.99.1, uracil dehydrogenase, uracil oxidase, uracil-thymidine oxidase
KEGG pathways: Pyrimidine metabolism
MetaCyc pathways: uracil degradation II (oxidative)
Soong 2001, Protein: JCM 3132 [Rhodococcus erythropolis, Rhodococcus erythropolis JCM 3132]
Soong 2001, Names used: EC 1.1.99.19 (formerly) [Rhodococcus erythropolis]; uracil dehydrogenase [Rhodococcus erythropolis]; uracil oxidase [Rhodococcus erythropolis]; uracil-thymidine oxidase [Rhodococcus erythropolis]